MAD2L1
Type: protein
Organism: Homo sapiens
Identifier: Q13257
Protein name: Mitotic spindle assembly checkpoint protein MAD2A

Curated causal relations that act on it:
1. CENPE (Centromere-associated protein E) up-regulates the activity of MAD2L1 (indirect).
  Evidence (PMID 12925705; Mus musculus): CENP-E is required for efficient recruitment of BubR1, Mad1, and Mad2 to attached and newly unattached kinetochores
2. RPS6KA3 (Ribosomal protein S6 kinase alpha-3) up-regulates the activity of MAD2L1 (indirect).
  Evidence (PMID 20383198; Homo sapiens, HeLa cell): We also show that this kinase might also participate in the maintenance of the SAC in mammalian cells as Rsk2 knockdown in these cells prevents the kinetochore localization of Mad1, Mad2 and CENP-E under checkpoint conditions.
3. TPR (Nucleoprotein TPR) up-regulates MAD2L1 by binding.
  Evidence (PMID 18981471; Homo sapiens): Tpr directly binds to mad1 and mad2. / depletion of tpr decreases the levels of mad1 at kinetochores during prometaphase, correlating with the inability of mad1 to activate mad2, which is required for inhibiting apc(cdc20).
4. TTK (Dual specificity protein kinase TTK) up-regulates the activity of MAD2L1 by phosphorylation.
  Evidence (PMID 18541701): Mps1 is an upstream component of the spindle assembly checkpoint, which, in human cells, is required for checkpoint activation in response to spindle damage but not apparently during an unperturbed mitosis. Mps1 also recruits Mad1 and Mad2 to kinetochores. Thus, in human cells, Mps1 catalytic activity is required for spindle checkpoint function and recruitment of Mad2.
5. BUB1 (Mitotic checkpoint serine/threonine-protein kinase BUB1) up-regulates the activity of MAD2L1 by relocalization.
  Evidence (PMID 11402067): Spindle checkpoint protein Bub1 is required for kinetochore localization of Mad1, Mad2, Bub3, and CENP-E, independently of its kinase activity
6. CDK5RAP2 (CDK5 regulatory subunit-associated protein 2) increases the expression of MAD2L1 by transcriptional regulation.
  Evidence (PMID 19282672; Homo sapiens): These data indicate that CDK5RAP2 is a positive regulator of both the BUBR1 promoter and the MAD2 promoter
7. NEK2 (Serine/threonine-protein kinase Nek2) down-regulates the activity of MAD2L1 by phosphorylation.
  Evidence (PMID 20034488; Homo sapiens): We demonstrated that overexpression of Nek2 can enhance the ability of Mad2 to cause delays in cell division. We have demonstrated that Nek2 can bind and phosphorylate Mad2 and Cdc20.
8. EIF3E (Eukaryotic translation initiation factor 3 subunit E) down-regulates the quantity of MAD2L1 by translation regulation (indirect).
  Evidence (PMID 20453879; Homo sapiens, MDA-MB-231 cell, U2-OS cell): Validated mRNA targets regulated positively at the translational level by eIF3e included urokinase-type plasminogen activator and apoptotic regulator BCL-XL, whereas synthesis of proteins including the mitotic checkpoint component MAD2L1 was negatively regulated. Taken together, our study data suggest that eIF3e has a positive role in breast cancer progression.